E4F1: pathway-derived functional interactions
Reactome functional interaction network. Organism: Homo sapiens.

- E4F1 acts on [activation] TP53.
- E4F1 is acted on by [expression control] CEBPB.